MNXR95307: Acyl-CoA dehydrogenase (butanoyl-CoA), ferredoxin coupled

Reaction: 2 NADH + (2E)-butenoyl-CoA + Ferredoxin (oxidized form 4:2) = butanoyl-CoA + Ferredoxin (reduced form 4:2) + 2 NAD(+)
Not balanced or not checked.
Compounds:
- NADH (MNXM10; chebi:57945), C21H27N7O14P2, charge -2, SMILES NC(=O)C1=CN([C@@H]2O[C@H](COP(=O)([O-])OP(=O)([O-])OC[C@H]3O[C@@H](N4C=NC5=C4N=CN=C5N)[C@H](O)[C@@H]3O)[C@@H](O)[C@H]2O)C=CC1
- (2E)-butenoyl-CoA (MNXM1363936; chebi:57332), C25H36N7O17P3S, charge -4, SMILES C/C=C/C(=O)SCCNC(=O)CCNC(=O)[C@H](O)C(C)(C)COP(=O)([O-])OP(=O)([O-])OC[C@H]1O[C@@H](N2C=NC3=C2N=CN=C3N)[C@H](O)[C@@H]1OP(=O)([O-])[O-]
- Ferredoxin (oxidized form 4:2) (MNXM145541; biggM:fdxo_42)
- butanoyl-CoA (MNXM1104300; chebi:57371), C25H38N7O17P3S, charge -4, SMILES CCCC(=O)SCCNC(=O)CCNC(=O)[C@H](O)C(C)(C)COP(=O)([O-])OP(=O)([O-])OC[C@H]1O[C@@H](N2C=NC3=C2N=CN=C3N)[C@H](O)[C@@H]1OP(=O)([O-])[O-]
- Ferredoxin (reduced form 4:2) (MNXM145542; biggM:fdxr_42)
- NAD(+) (MNXM8; chebi:57540), C21H26N7O14P2, charge -1, SMILES NC(=O)C1=CC=C[N+]([C@@H]2O[C@H](COP(=O)([O-])OP(=O)([O-])OC[C@H]3O[C@@H](N4C=NC5=C4N=CN=C5N)[C@H](O)[C@@H]3O)[C@@H](O)[C@H]2O)=C1

The same reaction in each source database:
- BiGG ACOAD1z (Acyl-CoA dehydrogenase (butanoyl-CoA), ferredoxin coupled): Butanoyl-CoA + 2 Nicotinamide adenine dinucleotide + Ferredoxin (reduced form 4:2) = Crotonoyl-CoA + 2 Nicotinamide adenine dinucleotide - reduced + Ferredoxin (oxidized form 4:2)
